Compound: beta-D-Glucosamine
KEGG compound C08349

[Properties]
Formula: C6H13NO5
Exact mass: 179.0794
Mol weight: 179.17

[Cross-references]
CAS: 14257-69-3
PubChem: 10546
ChEBI: 28393
KNApSAcK: C00001121
PDB-CCD: GCS[PDBj]
J-GLOBAL: J419.923E
